Signalling family: NRXN signalling
Organism: Mus musculus
Source: CellChatDB v2

Ligand -> receptor pairs (+ joins subunits):
1. Nrxn1 -> Nlgn1 (cell-cell contact; KEGG: mmu04514)
2. Nrxn1 -> Nlgn2 (cell-cell contact; KEGG: mmu04514)
3. Nrxn1 -> Nlgn3 (cell-cell contact; KEGG: mmu04514)
4. Nrxn2 -> Nlgn1 (cell-cell contact; KEGG: mmu04514)
5. Nrxn2 -> Nlgn2 (cell-cell contact; KEGG: mmu04514)
6. Nrxn2 -> Nlgn3 (cell-cell contact; KEGG: mmu04514)
7. Nrxn3 -> Nlgn1 (cell-cell contact; KEGG: mmu04514)
8. Nrxn3 -> Nlgn2 (cell-cell contact; KEGG: mmu04514)
9. Nrxn3 -> Nlgn3 (cell-cell contact; KEGG: mmu04514)
10. Nrxn1 -> Clstn1 (cell-cell contact; PMID 32434929)
11. Nrxn2 -> Clstn1 (cell-cell contact; PMID 32434929)
12. Nrxn1 -> Clstn2 (cell-cell contact; PMID 32434929)
13. Nrxn2 -> Clstn2 (cell-cell contact; PMID 32434929)
14. Nrxn1 -> Clstn3 (cell-cell contact; PMID 32434929)
15. Nrxn2 -> Clstn3 (cell-cell contact; PMID 32434929)
16. Nrxn1 -> Dag1 (cell-cell contact; PMID 21628410)
17. Nrxn2 -> Dag1 (cell-cell contact; PMID 21628410)
18. Nrxn1 -> Lrrtm1 (cell-cell contact; PMID 20519524, 20064387, 20064388)
19. Nrxn2 -> Lrrtm1 (cell-cell contact; PMID 20519524, 20064387, 20064388)
20. Nrxn3 -> Lrrtm1 (cell-cell contact; PMID 20519524, 20064387, 20064388)
21. Nrxn1 -> Lrrtm2 (cell-cell contact; PMID 20519524, 20064387, 20064388)
22. Nrxn2 -> Lrrtm2 (cell-cell contact; PMID 20519524, 20064387, 20064388)
23. Nrxn3 -> Lrrtm2 (cell-cell contact; PMID 20519524, 20064387, 20064388)
24. Nrxn1 -> Lrrtm3 (cell-cell contact; PMID 20519524, 20064387, 20064388)
25. Nrxn2 -> Lrrtm3 (cell-cell contact; PMID 20519524, 20064387, 20064388)
26. Nrxn3 -> Lrrtm3 (cell-cell contact; PMID 20519524, 20064387, 20064388)
27. Nrxn1 -> Lrrtm4 (cell-cell contact; PMID 20519524, 20064387, 20064388)
28. Nrxn2 -> Lrrtm4 (cell-cell contact; PMID 20519524, 20064387, 20064388)
29. Nrxn3 -> Lrrtm4 (cell-cell contact; PMID 20519524, 20064387, 20064388)

Ligand-side genes: Nrxn1 (Neurexin-1); Nrxn2 (Neurexin-2); Nrxn3 (Neurexin-3)
Receptor genes: Clstn1 (Calsyntenin-1); Clstn2 (Calsyntenin-2); Clstn3 (Calsyntenin-3); Dag1 (Dystroglycan 1); Lrrtm1 (Leucine-rich repeat transmembrane neuronal protein 1); Lrrtm2 (Leucine-rich repeat transmembrane neuronal protein 2); Lrrtm3 (Leucine-rich repeat transmembrane neuronal protein 3); Lrrtm4 (Leucine-rich repeat transmembrane neuronal protein 4); Nlgn1 (Neuroligin-1); Nlgn2 (Neuroligin-2); Nlgn3 (Neuroligin-3)